sirt1 (ZFIN:ZDB-GENE-070801-2)
GO-CAM causal activity model. Organism: Danio rerio.

Annotated activities:
- sirt1 acts causally upstream of or within cell migration involved in sprouting angiogenesis [mutant phenotype: PMID 17938244]
- sirt1 acts causally upstream of or within vasculature development [mutant phenotype: PMID 17938244]
- sirt1 acts causally upstream of or within positive regulation of angiogenesis [mutant phenotype: PMID 24940000]
- sirt1 acts causally upstream of or within regulation of gliogenesis [mutant phenotype: PMID 25132384]